Organism: Homo sapiens

Regulation collected from pathway and interaction resources:
- ELAVL1 (ELAV-like protein 1) activates [this gene product] [SPIKE; PMID 18279945]
- Signalling regulators without a cited paper, each activates [this gene product]: FOS, GATA3, IL18, IL18R1, IL18RAP, JUN, JUNB, MAF, NFATC1, PLD1, STAT4 [Wang]
- Signalling regulators without a cited paper, each inhibits [this gene product]: IFNA1, NR3C1, TGFB1, TGFB2 [Wang]
- GATA3 (Trans-acting T-cell-specific transcription factor GATA-3) represses transcription of [this gene product] [CytReg, DoRothEA-A, ExTRI, KEGG, PAZAR, DoRothEA confidence A; PMID 11591766, 11893731, 12947222, 15494506, 15826950, 16009272, 17277157, 18028994, 18056374, 20368097, 20636338, 21536806, 21989417, 22039304, 22226971, 23232398, 23796028, 24167278, 25148023, 25861992, 26227022]
- EGR1 (Early growth response protein 1) induces transcription of [this gene product] [CytReg, ExTRI, GEREDB, PAZAR, DoRothEA confidence D; PMID 16317093, 16951379, 17556359, 18569387, 21841136]
- STAT6 (Signal transducer and activator of transcription 6) represses transcription of [this gene product] [CytReg, ExTRI, TRRUST, DoRothEA confidence D; PMID 11415942, 12776189, 16084752, 17142763, 20308800]
- FOSB+JUN complex induces transcription of [this gene product] [CytReg, ExTRI, GEREDB, Pavlidis2021; PMID 12956740, 15494506, 21989417, 25861992]
- FOSB+JUNB complex induces transcription of [this gene product] [CytReg, ExTRI, GEREDB, Pavlidis2021; PMID 12956740, 15494506, 21989417, 25861992]
- FOSB+JUND complex induces transcription of [this gene product] [CytReg, ExTRI, GEREDB, Pavlidis2021; PMID 12956740, 15494506, 21989417, 25861992]
- FOSL1+JUN complex induces transcription of [this gene product] [CytReg, ExTRI, GEREDB, Pavlidis2021; PMID 12956740, 15494506, 21989417, 25861992]
- FOSL1+JUNB complex induces transcription of [this gene product] [CytReg, ExTRI, GEREDB, Pavlidis2021; PMID 12956740, 15494506, 21989417, 25861992]
- FOSL1+JUND complex induces transcription of [this gene product] [CytReg, ExTRI, GEREDB, Pavlidis2021; PMID 12956740, 15494506, 21989417, 25861992]
- FOSL2+JUN complex induces transcription of [this gene product] [CytReg, ExTRI, GEREDB, Pavlidis2021; PMID 12956740, 15494506, 21989417, 25861992]
- FOSL2+JUNB complex induces transcription of [this gene product] [CytReg, ExTRI, GEREDB, Pavlidis2021; PMID 12956740, 15494506, 21989417, 25861992]
- FOSL2+JUND complex induces transcription of [this gene product] [CytReg, ExTRI, GEREDB, Pavlidis2021; PMID 12956740, 15494506, 21989417, 25861992]
- FOS+JUN complex induces transcription of [this gene product] [CytReg, ExTRI, GEREDB, Pavlidis2021; PMID 12956740, 15494506, 21989417, 25861992]
- FOS+JUNB complex induces transcription of [this gene product] [CytReg, ExTRI, GEREDB, Pavlidis2021; PMID 12956740, 15494506, 21989417, 25861992]
- FOS+JUND complex induces transcription of [this gene product] [CytReg, ExTRI, GEREDB, Pavlidis2021; PMID 12956740, 15494506, 21989417, 25861992]
- JUN complex induces transcription of [this gene product] [CytReg, ExTRI, GEREDB, Pavlidis2021; PMID 12956740, 15494506, 21989417, 25861992]
- JUNB complex induces transcription of [this gene product] [CytReg, ExTRI, GEREDB, Pavlidis2021; PMID 12956740, 15494506, 21989417, 25861992]
- JUNB+JUND complex induces transcription of [this gene product] [CytReg, ExTRI, GEREDB, Pavlidis2021; PMID 12956740, 15494506, 21989417, 25861992]
- JUND complex induces transcription of [this gene product] [CytReg, ExTRI, GEREDB, Pavlidis2021; PMID 12956740, 15494506, 21989417, 25861992]
- JUN+JUNB complex induces transcription of [this gene product] [CytReg, ExTRI, GEREDB, Pavlidis2021; PMID 12956740, 15494506, 21989417, 25861992]
- JUN+JUND complex induces transcription of [this gene product] [CytReg, ExTRI, GEREDB, Pavlidis2021; PMID 12956740, 15494506, 21989417, 25861992]
- NFATC2 (Nuclear factor of activated T-cells, cytoplasmic 2) induces transcription of [this gene product] [CytReg, ExTRI; PMID 15229217, 20368097, 22226971, 23796028]
- NFATC1 (Nuclear factor of activated T-cells, cytoplasmic 1) induces transcription of [this gene product] [CytReg, ExTRI, KEGG; PMID 15229217, 21398617, 21989417]
- TBX21 (T-box transcription factor TBX21) activates (majority of sources) or inhibits [this gene product] [CytReg, GOA, TRRUST, DoRothEA confidence D; PMID 18504404, 19348920, 23232398]
- ATF2 (Cyclic AMP-dependent transcription factor ATF-2) induces transcription of [this gene product] [ExTRI, NTNU.Curated; PMID 19487697, 22849952]
- GATA1 (Erythroid transcription factor) represses transcription of [this gene product] [CytReg, ExTRI, NTNU.Curated, Pavlidis2021; PMID 15229217, 15494506]
- GATA2 (Endothelial transcription factor GATA-2) represses transcription of [this gene product] [CytReg, ENCODE-proximal, PAZAR, Pavlidis2021, DoRothEA confidence D; PMID 15229217, 15494506]
- IRF4 (Interferon regulatory factor 4) induces transcription of [this gene product] [CytReg, ExTRI; PMID 12374808, 21919915]
- JUN (Transcription factor Jun) induces transcription of [this gene product] [CytReg, KEGG, Pavlidis2021; PMID 15494506, 21989417]
- JUNB (Transcription factor JunB) represses transcription of [this gene product] [CytReg, GEREDB; PMID 12956740, 25861992]
- NFIL3 (Nuclear factor interleukin-3-regulated protein) represses transcription of [this gene product] [CytReg, ExTRI, IntAct; PMID 21460847, 21499227]
- AHR (Aryl hydrocarbon receptor) induces transcription of [this gene product] [TRRUST, DoRothEA confidence D; PMID 22981205]
- CEBPB (CCAAT/enhancer-binding protein beta) induces transcription of [this gene product] [CytReg, TRRUST, DoRothEA confidence D; PMID 22981205]
- CREB1 (Cyclic AMP-responsive element-binding protein 1) induces transcription of [this gene product] [ExTRI, NTNU.Curated; PMID 17166845]
- CTCF (Transcriptional repressor CTCF) represses transcription of [this gene product] [CytReg, PAZAR, DoRothEA confidence D; PMID 19124743]
- E2F6 (Transcription factor E2F6) induces transcription of [this gene product] [CytReg, TRRUST, DoRothEA confidence D; PMID 22981205]
- ETS1 (Protein C-ets-1) represses transcription of [this gene product] [CytReg; PMID 25861992]
- EZH2 (Histone-lysine N-methyltransferase EZH2) represses transcription of [this gene product] [CytReg; PMID 16009709]
- FOS (Protein c-Fos) induces transcription of [this gene product] [CytReg, KEGG; PMID 15494506]
- GFI1 (Zinc finger protein Gfi-1) represses transcription of [this gene product] [CytReg; PMID 24141388]
- IKZF1 (DNA-binding protein Ikaros) represses transcription of [this gene product] [CytReg; PMID 19828627]
- MYB (Transcriptional activator Myb) induces transcription of [this gene product] [CytReg, ExTRI; PMID 22039304]
- MYC (Myc proto-oncogene protein) induces transcription of [this gene product] [DoRothEA-A, HTRI, HTRIdb, RegNetwork, TRED, DoRothEA confidence A; PMID 12695333]
- NR3C1 (Glucocorticoid receptor) induces transcription of [this gene product] [CytReg; PMID 18028994]
- PPARG (Peroxisome proliferator-activated receptor gamma) represses transcription of [this gene product] [ExTRI, NTNU.Curated; PMID 19103521]
- STAT3 (Signal transducer and activator of transcription 3) induces transcription of [this gene product] [CytReg; PMID 21398617]
- STAT5A (Signal transducer and activator of transcription 5A) represses transcription of [this gene product] [CytReg; PMID 18820682]
- STAT5B (Signal transducer and activator of transcription 5B) represses transcription of [this gene product] [CytReg; PMID 18820682]
- TBP (TATA-box-binding protein) regulates transcription of [this gene product] [HOCOMOCO, PAZAR, DoRothEA confidence C; PMID 11893731]
- hsa-let-7d targets the mRNA of [this gene product] [miRTarBase; PMID 21616524]
- hsa-let-7f-5p targets the mRNA of [this gene product] [miRTarBase; PMID 21616524]
- hsa-let-7g targets the mRNA of [this gene product] [miRTarBase; PMID 21616524]
- hsa-let-7i targets the mRNA of [this gene product] [miRTarBase; PMID 21616524]
- hsa-miR-140-3p targets the mRNA of [this gene product] [miRTarBase; PMID 33427568]
- hsa-miR-98 targets the mRNA of [this gene product] [miRTarBase; PMID 21616524]
- Binding partners, no direction known: NFKB1 [KEGG]

Intercellular roles and location: extracellular, intracellular, ligand, secreted, transmembrane
SIGNOR pathways: Macrophage polarization
NetPath pathways: Interleukin-4 (IL-4)
SignaLink pathways: JAK/STAT

Target: IL13
Identifier: P35225
Protein name: Interleukin-13